Kinetic measurements of one enzymatic reaction
Aquifex aeolicus: 6,7-dimethyl-8-ribityllumazine synthase (EC 2.5.1.78), ribH (O66529). Source: Biosynthesis of riboflavin in archaea. 6,7-dimethyl-8-ribityllumazine synthase of Methanococcus jannaschii (PMID 12603336).
  forward direction; recombinant; pH 7, 37 °C; Km(3,4-Dihydroxy-2-butanone 4-phosphate) 2.6e-05 M, Km(4-(1-D-Ribitylamino)-5-amino-2,6-dihydroxypyrimidine) 1e-05 M, Vmax 5.167e-07 mol s^-1 g^-1
  forward direction; recombinant; pH 7, 10 °C; enthalpy change 7.2e+04 ± 1100 J/mol, Activation constant(unknown compound) 7.43e+04 ± 1100 J/mol, Gibbs free energy change 8.8e+04 ± 2300 J/mol, entropy change -53.8 ± 3.4 J/(mol K, specific enz. activity 7.083e-06 mol s^-1 g^-1
Escherichia coli: 6,7-dimethyl-8-ribityllumazine synthase (EC 2.5.1.78), ribE (P61714). Source: Biosynthesis of riboflavin. Lumazine synthase of Escherichia coli (PMID 8969176).
  forward direction; recombinant; pH 7, 37 °C; concentration(4-(1-D-Ribitylamino)-5-amino-2,6-dihydroxypyrimidine) 0.001 M, Km(3,4-Dihydroxy-2-butanone 4-phosphate) 6.2e-05 M, concentration(3,4-Dihydroxy-2-butanone 4-phosphate) 0.001 M, Vmax 3.278e-06 mol s^-1 g^-1, Km(4-(1-D-Ribitylamino)-5-amino-2,6-dihydroxypyrimidine) 4.2e-06 M
Methanocaldococcus jannaschii: 6,7-dimethyl-8-ribityllumazine synthase (EC 2.5.1.78).
  forward direction; recombinant; pH 7, 10 °C; enthalpy change 6.1e+04 ± 3100 J/mol, Activation constant(unknown compound) 6.37e+04 ± 3100 J/mol, entropy change -96.8 ± 10.1 J/(mol K, Gibbs free energy change 9.1e+04 ± 6600 J/mol, specific enz. activity 1.5e-06 mol s^-1 g^-1
Methanocaldococcus jannaschii: 6,7-dimethyl-8-ribityllumazine synthase (EC 2.5.1.78), ribH (Q57751). Source: Biosynthesis of riboflavin in archaea. 6,7-dimethyl-8-ribityllumazine synthase of Methanococcus jannaschii (PMID 12603336).
  forward direction; recombinant; pH 7, 37 °C; Vmax 1.833e-07 mol s^-1 g^-1, Km(4-(1-D-Ribitylamino)-5-amino-2,6-dihydroxypyrimidine) 1.25e-05 M, Km(3,4-Dihydroxy-2-butanone 4-phosphate) 5.2e-05 M
Saccharomyces cerevisiae: 6,7-dimethyl-8-ribityllumazine synthase (EC 2.5.1.78), RIB4 (P50861). Source: Biosynthesis of riboflavin. Lumazine synthase of Escherichia coli (PMID 8969176).
  forward direction; recombinant; pH 7, 37 °C; Vmax 4.278e-06 mol s^-1 g^-1, concentration(3,4-Dihydroxy-2-butanone 4-phosphate) 0.001 M, concentration(4-(1-D-Ribitylamino)-5-amino-2,6-dihydroxypyrimidine) 0.001 M, Km(3,4-Dihydroxy-2-butanone 4-phosphate) 9e-05 M, Km(4-(1-D-Ribitylamino)-5-amino-2,6-dihydroxypyrimidine) 4e-06 M
Schizosaccharomyces pombe: 6,7-dimethyl-8-ribityllumazine synthase (EC 2.5.1.78), rib4 (Q9UUB1). Source: Biosynthesis of riboflavin: 6,7-dimethyl-8-ribityllumazine synthase of Schizosaccharomyces pombe (PMID 11856310).
  forward direction; recombinant; pH 7, 37 °C; Vmax 3.611e-06 mol s^-1 g^-1, Km(3,4-Dihydroxy-2-butanone 4-phosphate) 6.7e-05 M, Km(4-(1-D-Ribitylamino)-5-amino-2,6-dihydroxypyrimidine) 5e-06 M
  forward direction
  forward direction; inhibited by Riboflavin; rate law Competitive inhibition; recombinant; pH 7, 37 °C; Ki(Riboflavin) 1.7e-05 M

Reaction: 4-(1-D-Ribitylamino)-5-amino-2,6-dihydroxypyrimidine + 3,4-Dihydroxy-2-butanone 4-phosphate <-> Phosphate + 2 H2O + 6,7-Dimethyl-8-(1-D-ribityl)lumazine (SABIO-RK)